Organism: Arabidopsis thaliana
Category: Metabolite Pathway / Metabolic

Reactions and transport
1. Oxygen + gibberellin A12 + Oxoglutaric acid => gibberellin A14 + Carbon dioxide + Succinic acid; catalysed by gibberellin 3beta-hydroxylase (?); EC 1.4.11.-; in Cytosol
2. Oxygen + Oxoglutaric acid + gibberellin A14 => Gibberellin A37 + Carbon dioxide + Succinic acid; catalysed by gibberellin 20-oxidase (GA20OX1); EC 1.14.11.-; in Cytosol
3. Oxygen + Oxoglutaric acid + Gibberellin A37 => gibberellin A36 + Carbon dioxide + Succinic acid + Water; catalysed by gibberellin oxidase (?); EC 1.4.11.-; in Cytosol
4. Oxygen + Oxoglutaric acid + gibberellin A36 + NADP => gibberellin A4 + Succinic acid + 2 Carbon dioxide + NADPH; catalysed by gibberellin 20-oxidase (GA20OX1); in Cytosol
5. Oxygen + Oxoglutaric acid + gibberellin A15 => Gibberellin A37 + Carbon dioxide + Succinic acid; catalysed by gibberellin 3-oxidase (GA3OX1); EC 1.4.11.-; in Cytosol

Linked pathways
Gibberellin A12 Biosynthesis (SMP0012068) via gibberellin A12

Proteins
gibberellin oxidase (?, Z0Z000); gibberellin 3beta-hydroxylase (?, Z0Z000); gibberellin 3-oxidase (GA3OX1, Q39103); gibberellin 20-oxidase (GA20OX1, Q39110)

Metabolites
Carbon dioxide; Gibberellin A37; NADP; NADPH; Oxoglutaric acid; Oxygen; Succinic acid; Water; gibberellin A12; gibberellin A14; gibberellin A15; gibberellin A36; gibberellin A4

Summary
Gibberellins (GAs) are a large class of tetracyclic diterpenoid plant hormones that regulate numerous growth and developmental processes, such as seed germination, organ elongation, and flowering induction. All known gibberellins share an ent-gibberellane skeleton and follow the same synthesis pathway. Biosynthesis begins in the plasmids via the terpenoid pathway and finishes in the endoplasmic reticulum and cytosol where they undergo modification until a biologically-active form is reached (GA1, GA3, GA4, or GA7). Gibberellin biosynthesis via early C-3 hydroxylation occurs in the cytosol and converts the inactive GA12 to the active GA4. First, a predicted enzyme gibberellin 3beta-hydroxylase (coloured orange in the image) is theorized to hydroxylate the C3 carbon of gibberellin A12, synthesizing gibberellin A14. Second, gibberellin 20-oxidase catalyzes the conversion of gibberellin A14 into gibberellin A37. This is the first of two reactions catalyzed by this enzyme in this pathway. Gibberellin 20-oxidase requires Fe2+ and L-ascorbate as cofactors. Alternatively, gibberellin A37 can be synthesized from gibberellin A15 via gibberellin 3-oxidase. This enzyme also requires Fe2+ and L-ascorbate as cofactors. Third, the conversion of gibberellin A37 into gibberellin A36 is catalyzed by a yet unelucidated enzyme (unofficially termed gibberellin oxidase for reference purposes). Last, gibberellin 20-oxidase catalyzes the conversion of gibberellin A36 into the active gibberellin A4.

References
PMID 18173378, PMID 7630935, PMID 7604047, PMID 15923331, PMID 16460513, PMID 17277098, PMID 7756830

Pathway: Gibberellin Biosynthesis I (Early C-3 Hydroxylation) (SMP0012069, PW012931)